oxidative phosphorylation (Dmel)
Organism: Drosophila melanogaster
Type: Gene Ontology causal activity model

Steps, upstream to downstream:
1. NADH dehydrogenase (ubiquinone) activity, enabled by respiratory chain complex I (made of CG40472, ND-13A, ND-13B, ND-15, ND-18, ND-19, ND-20, ND-23, ND-24, ND-30, ND-39, ND-42, ND-49, ND-51, ND-75, ND-ACP, ND-AGGG, ND-B12, ND-B14, ND-B14.5A, ND-B14.5B, ND-B14.7, ND-B15, ND-B16.6, ND-B17, ND-B17.2, ND-B18, ND-B22, ND-B8, ND-MNLL, ND-MWFE, ND-PDSW, ND-SGDH, NP15.6, NdufA3, NdufV3, mt:ND1, mt:ND2, mt:ND3, mt:ND4, mt:ND4L, mt:ND5, mt:ND6)
   NADH(2-) + ubiquinones (located in matrix side of mitochondrial inner membrane) => hydron (located in mitochondrial intermembrane space) + ubiquinol (located in mitochondrial inner membrane) + NAD(1-) (located in mitochondrial matrix) [PMID 31485716]
   occurs in: mitochondrial inner membrane [PMID 31485716]
   part of: mitochondrial electron transport, NADH to ubiquinone [PMID 31485716]
   provides input for step 2 (respiratory chain complex II (succinate dehydrogenase) succinate dehydrogenase (quinone) activity) [PMID 31485716]

2. succinate dehydrogenase (quinone) activity, enabled by respiratory chain complex II (succinate dehydrogenase) (made of SdhA, SdhB, SdhC, SdhD) [GO_REF:0000024]
   succinate(2-) + ubiquinones (located in matrix side of mitochondrial inner membrane) => ubiquinol (located in mitochondrial inner membrane) + fumarate(2-) (located in mitochondrial matrix) [GO_REF:0000024, PMID 15693940]
   occurs in: mitochondrial inner membrane [PMID 15693940]
   part of: mitochondrial electron transport, succinate to ubiquinone [PMID 15693940]
   provides input for step 7 (respiratory chain complex III quinol-cytochrome-c reductase activity) [PMID 15693940]

3. ATPase inhibitor activity, enabled by CG13551 [GO_REF:0000024]
   occurs in: mitochondrion [GO_REF:0000024]
   part of: negative regulation of mitochondrial ATP synthesis coupled proton transport [GO_REF:0000024]
   directly negatively regulates (-) step 4 (proton-transporting ATP synthase complex proton-transporting ATP synthase activity, rotational mechanism) [GO_REF:0000024]

4. proton-transporting ATP synthase activity, rotational mechanism, enabled by proton-transporting ATP synthase complex (made of ATPsynB, ATPsynC, ATPsynCF6, ATPsynD, ATPsynE, ATPsynF, ATPsynG, ATPsynO, ATPsynbeta, ATPsyndelta, ATPsyngamma, Neb-cGP, blw, mt:ATPase6, mt:ATPase8, sun) [PMID 15693940]
   hydron (located in mitochondrial intermembrane space) + ADP(3-) (located in mitochondrial matrix) + hydron (located in mitochondrial intermembrane space) + hydron (located in mitochondrial intermembrane space) => ATP(4-) (located in mitochondrial matrix) + hydron (located in mitochondrial matrix) [PMID 15693940]
   occurs in: mitochondrial inner membrane [PMID 15693940]
   part of: proton motive force-driven ATP synthesis [PMID 15693940]

5. electron transfer activity, enabled by mitochondrial electron transfer flavoprotein complex (made of Etfb, wal) [PMID 15693940]
   occurs in: mitochondrial matrix [PMID 15693940]
   provides input for step 6 (Etf-QO electron-transferring-flavoprotein dehydrogenase activity) [PMID 15693940]

6. electron-transferring-flavoprotein dehydrogenase activity, enabled by Etf-QO [PMID 22580358]
   occurs in: mitochondrial inner membrane [GO_REF:0000024]
   part of: respiratory electron transport chain [GO_REF:0000108]
   provides input for step 7 (respiratory chain complex III quinol-cytochrome-c reductase activity) [PMID 15693940]

7. quinol-cytochrome-c reductase activity, enabled by respiratory chain complex III (made of Cyt-c1, RFeSP, UQCR-11, UQCR-14, UQCR-6.4, UQCR-C1, UQCR-C2, UQCR-Q, mt:Cyt-b, ox)
   ubiquinol (located in mitochondrial inner membrane) => ubiquinones (located in mitochondrial inner membrane) + hydron (located in mitochondrial intermembrane space) [PMID 15693940, PMID 35699132]
   occurs in: mitochondrial inner membrane [PMID 15693940]
   part of: mitochondrial electron transport, ubiquinol to cytochrome c [PMID 15693940]
   provides input for step 8 (Cyt-c1 electron transfer activity) [PMID 15693940]

8. electron transfer activity, enabled by Cyt-c1 [GO_REF:0000002]
   occurs in: mitochondrial inner membrane [GO_REF:0000024]
   part of: mitochondrial ATP synthesis coupled electron transport [PMID 15693940]
   provides input for step 9 (respiratory chain complex IV cytochrome-c oxidase activity) [GO_REF:0000002]

9. cytochrome-c oxidase activity, enabled by respiratory chain complex IV (made of COX4, COX5A, COX5B, COX6B, COX7A, COX7AL2, COX7B, COX7C, COX8, ND-MLRQ, cype, levy, mt:CoI, mt:CoII, mt:CoIII)
   dioxygen (located in mitochondrial matrix) => hydron (located in mitochondrial intermembrane space) [PMID 35699132]
   occurs in: mitochondrial inner membrane [PMID 35699132]
   part of: mitochondrial electron transport, cytochrome c to oxygen [PMID 35699132]

10. molecular carrier activity, enabled by Coq10 [GO_REF:0000024]
   ubiquinones (located in matrix side of mitochondrial inner membrane) => ubiquinones (located in matrix side of mitochondrial inner membrane) [GO_REF:0000024]
   occurs in: mitochondrial inner membrane [GO_REF:0000024]
   part of: ubiquinone biosynthetic process [GO_REF:0000024]

Gene products: ATPsynB, ATPsynC, ATPsynCF6, ATPsynD, ATPsynE, ATPsynF, ATPsynG, ATPsynO, ATPsynbeta, ATPsyndelta, ATPsyngamma, CG13551, CG40472, COX4, COX5A, COX5B, COX6B, COX7A, COX7AL2, COX7B, COX7C, COX8, Coq10, Cyt-c1, Etf-QO, Etfb, ND-13A, ND-13B, ND-15, ND-18, ND-19, ND-20, ND-23, ND-24, ND-30, ND-39, ND-42, ND-49, ND-51, ND-75, ND-ACP, ND-AGGG, ND-B12, ND-B14, ND-B14.5A, ND-B14.5B, ND-B14.7, ND-B15, ND-B16.6, ND-B17, ND-B17.2, ND-B18, ND-B22, ND-B8, ND-MLRQ, ND-MNLL, ND-MWFE, ND-PDSW, ND-SGDH, NP15.6, NdufA3, NdufV3, Neb-cGP, RFeSP, SdhA, SdhB, SdhC, SdhD, UQCR-11, UQCR-14, UQCR-6.4, UQCR-C1, UQCR-C2, UQCR-Q, blw, cype, levy, mt:ATPase6, mt:ATPase8, mt:CoI, mt:CoII, mt:CoIII, mt:Cyt-b, mt:ND1, mt:ND2, mt:ND3, mt:ND4, mt:ND4L, mt:ND5, mt:ND6, ox, sun, wal